Relations of Homo sapiens HEMGN in Comparative Toxicogenomics Database, through Pathway Commons

HEMGN is affected by Arsenic [PMID 25304211]; aflatoxin B1 [PMID 27153756]; benzo[a]pyrene [PMID 27901495]; bisphenol A [PMID 29275510, 31601247, 32145629]; cadmium atom [PMID 24376830]; cobalt dichloride [PMID 22941251]; paracetamol [PMID 26690555].